EC 3.6.3.48: alpha-factor-transporting ATPase (BRENDA)
Reaction: ATP + H2O + alpha-factor/in = ADP + phosphate + alpha-factor/out
Class: Hydrolases > Acting on acid anhydrides > Acting on acid anhydrides to catalyse transmembrane movement of substances
Synonyms: ABC transporter, ABC transporter Ste6, adenosine triphosphate-binding cassette transporter, alpha-factor transporter Ste6, alpha-factor-transporting ATPase, ATP-binding cassette (ABC) transporter Ste6, HST6 gene product, More, Ste6, STE6 gene product, Ste6p, yeast alpha-factor transporter